phosphomannomutase (Phosphomannomutase, manB, UniProt P24175)

Organism: Escherichia coli K-12
EC: 5.4.2.8

Function
Involved in intramolecular transferase activity, phosphotransferases. Involved in the biosynthesis of the capsular polysaccharide colanic acid.

Reactions catalysed
α-D-Mannose 6-phosphate => D-Mannose 1-phosphate
α-D-Mannose 6-phosphate <=> α-D-Mannose 1-phosphate